Left side:
- (5Z,8Z,11Z,14Z)-eicosatetraenoate [arachidonate]: CHEBI:32395; formula C20H31O2, charge -1; SMILES CCCCC/C=C\C/C=C\C/C=C\C/C=C\CCCC(=O)[O-]
- AH2 [hydrogen donor]: CHEBI:17499; formula H2R, charge 0; SMILES [H]*[H]
- O2 [dioxygen]: CHEBI:15379; formula O2, charge 0; SMILES O=O
Right side:
- (11R)-hydroxy-(5Z,8Z,12E,14Z)-eicosatetraenoate [11(R)-HETE(1−)]: CHEBI:78836; formula C20H31O3, charge -1; SMILES CCCCC/C=C\C=C\[C@H](O)C/C=C\C/C=C\CCCC(=O)[O-]
- A [hydrogen acceptor]: CHEBI:13193; formula R, charge 0; SMILES *
- H2O [water]: CHEBI:15377; formula H2O, charge 0; SMILES O
Reaction SMILES (left to right): CCCCC/C=C\C/C=C\C/C=C\C/C=C\CCCC(=O)[O-].[H]*[H].O=O>>CCCCC/C=C\C=C\[C@H](O)C/C=C\C/C=C\CCCC(=O)[O-].*.[H]O[H]
Status: approved, chemically balanced.

Enzymes curated in Swiss-Prot (9 proteins, 9 organisms):
- Homo sapiens (Human): PTGS2, Prostaglandin G/H synthase 2 (P35354; physiological direction left-to-right; experimental; PMID:11034610, PMID:11192938)
- Bos taurus (Bovine): PTGS2, Prostaglandin G/H synthase 2 (O62698; physiological direction left-to-right; by similarity)
- Cavia porcellus (Guinea pig): PTGS2, Prostaglandin G/H synthase 2 (P70682; physiological direction left-to-right; by similarity)
- Equus caballus (Horse): PTGS2, Prostaglandin G/H synthase 2 (O19183; physiological direction left-to-right; by similarity)
- Mus musculus (Mouse): Ptgs2, Prostaglandin G/H synthase 2 (Q05769; physiological direction left-to-right; by similarity)
- Neogale vison (American mink) (Mustela vison): PTGS2, Prostaglandin G/H synthase 2 (O62725; physiological direction left-to-right; by similarity)
- Oryctolagus cuniculus (Rabbit): PTGS2, Prostaglandin G/H synthase 2 (O02768; physiological direction left-to-right; by similarity)
- Ovis aries (Sheep): PTGS2, Prostaglandin G/H synthase 2 (P79208; physiological direction left-to-right; by similarity)
- Rattus norvegicus (Rat): Ptgs2, Prostaglandin G/H synthase 2 (P35355; physiological direction left-to-right; by similarity)

Literature: PMID:11192938, PMID:11034610

These participants make up RHEA:50852: (5Z,8Z,11Z,14Z)-eicosatetraenoate + AH2 + O2 = (11R)-hydroxy-(5Z,8Z,12E,14Z)-eicosatetraenoate + A + H2O
